Possible Homo sapiens genes, matched automatically to the figure's text: TAM, CX3CR1, CCL2, CX3CL1, ARG1, CCL5, CCL4, CCL3, CD40
Possible Mus musculus genes, matched automatically to the figure's text: Cx3cr1, Ccl2, Cx3cl1, Cxcl1, Cxcl2, Arg1, Ccl5, Ccl4, Ccl3, Cd40, Idc, Tme

Caption: (A) Cycle of emergency monopoiesis, accumulation of immature suppressive macrophages in TME, inhibition of CD56dim NK cell egress from BM and their exclusion from tumor are part of the synchronize program which causes immune tolerance to HCC. (B) TAM inhibits NK cell cytotoxicity and maturation. (C) Immunosuppressive activities of TAMs. (D) TAMs differentiation pathway: myeloid cells originate from HSCs in the BM and differentiate into various myeloid cell lineages in blood, spleen and tumor tissue. Various monocytic cells in TME change to polarized phenotypes between M1-M2. iDC, immature dendritic cells; TADC, tumor-associated dendritic cells.
Paper: Kill and Clearance in HCC: An Approach Based on NK Cells and Macrophages. Maryam Mehrabi, et al. Front Oncol. 2021;11:693076. PMC8453146, F2
Pathway figure: Kill and Clearance in HCC: An Approach Based on NK Cells and Macrophages
